MNXR100248: Transport of L-Glutamine into the intestinal cells by ATB0 transporter

Reaction: 2 Na(+) [side 1] + L-glutamine [side 1] + chloride [side 1] = 2 Na(+) [side 2] + L-glutamine [side 2] + chloride [side 2]
Mass and charge balanced. Transport between compartments.
Compounds:
- Na(+) (MNXM27; chebi:29101), Na, charge 1, SMILES [Na+]
- L-glutamine (MNXM37; chebi:58359), C5H10N2O3, charge 0, SMILES NC(=O)CC[C@H]([NH3+])C(=O)[O-]
- chloride (MNXM735978; chebi:17996), Cl, charge -1, SMILES [Cl-]

The same reaction in each source database:
- BiGG GLNATB0tc (Transport of L-Glutamine into the intestinal cells by ATB0 transporter): Chloride [cytosol] + L-Glutamine [cytosol] + 2 Sodium [cytosol] = Chloride [extracellular] + L-Glutamine [extracellular] + 2 Sodium [extracellular]
- Rhea 71283: L-glutamine(out) + chloride(out) + 2 Na(+)(out) = L-glutamine(in) + chloride(in) + 2 Na(+)(in)
- VMH GLNATB0tc: 2 Sodium [extracellular] + L-glutamine [extracellular] + Chloride [extracellular] => 2 Sodium [cytosol] + L-glutamine [cytosol] + Chloride [cytosol]
